Candidate Homo sapiens genes, from OCR of the figure and alias matching: CTNNB1, GSK3B, APC

Caption: Schematic diagram of the modified Lee-Heinrich model of wnt pathway. The modified model includes GSK3β phosphorylation, β-catenin non-GSK3β phosphorylation and degradtion denoted by reaction steps 18, 19, and 20, respectively, shown in blue. The reaction rate constants of these reaction steps are denoted kG/kG' (forward/backward reaction), kβ/kβ', and kβdeg, respectively. The added reaction steps at β-catenin* shown in the upper part of diagram are similar to the added reaction steps at β-catenin, denoted 19 and 20 (see text for detailed description). Numbering of other reaction steps is the same as in the original Lee-Heinrich model [].
Paper: Examination of effects of GSK3β phosphorylation, β-catenin phosphorylation, and β-catenin degradation on kinetics of Wnt signaling pathway using computational method. Ying-Chieh Sun. Theor Biol Med Model. 2009;6:13-13. PMC2724396, F1
Pathway figure: Modified Lee-Heinrich model of wnt pathway
